Grk3 (MGI:MGI:87941)
GO-CAM causal activity model. Organism: Mus musculus.

Annotated activities:
- Grk3 has G protein-coupled receptor kinase activity [PMID 1869533]